# The Peroxisomal Protein Importer (PPI) Family (TC 3.A.20)

Transporter Classification Database family. Class 3: Primary Active Transporters; subclass 3.A: P-P-bond-hydrolysis-driven transporters. Superfamily: AAA-ATPase Superfamily.

Proteins targeted to the peroxisome (in plants called glyoxisomes) are synthesized in the cytoplasm of the cell and are targeted to the peroxisome post-translationally, possibly via multiple pathways. Two peroxisomal targeting signals, PTS1 and PTS2, are recognized by separate sets of receptors. C-terminal PTS1 [(SAC)-(KRH)-(LM)] and N-terminal PTS2 [(RK)-(LIV)-X5-(HQ)-(LA)] targeting sequences are recognized by Pex5p and Pex7p, respectively, which may shuttle with the substrate protein to the peroxisomal lumen. Over two dozen proteins involved in protein import and membrane insertion, peroxins, encoded by PEX genes, have been characterized. Peroxisomal import appears to have features unique to this organelle. Many mechanistic features and protein constituents are still ill defined. An ATP requirement for import of some but not other proteins has been demonstrated. Import of these proteins probably does not require unfolding. Intact folded proteins and even oligomeric proteins can be transported. Note: Family PPI shares some constituents with the PPI2 family (TC# 9.A.17), their functions may overlap. Peroxisome regulation occurs with Wnt signaling through RNF146 (Q9NTX7; 359 aas in humans) and TNKS/2 (see 1.I.1.1.3).

The importance of peroxisomes for human life is highlighted by severe inherited diseases which are caused by defects of peroxins, encoded by PEX genes. As of 2011, 32 peroxins were known to be involved in different aspects of peroxisome biogenesis. Rucktäschel et al. (2011) addresses two of these aspects, the translocation of soluble proteins into the peroxisomal matrix and the biogenesis of the peroxisomal membrane. The import tranlocon is formed transiently (Wolf et al., 2010). Ma et al. (2011) have reviewed the processes by which matrix and membrane proteins are incorporated into the peroxysome. The peroxisomal protein import machinery, which shares similarities with chloroplasts, is unique in transporting folded and large (up to 10 nm in diameter) protein complexes into peroxisomes. A large pore is formed by transmembrane proteins. In the budding yeast Saccharomyces cerevisiae, the minimal transport machinery includes the membrane proteins Pex13 and Pex14 and the cargo-protein-binding transport receptor, Pex5. Pex13 undergoes liquid-liquid phase separation (LLPS) with Pex5-cargo. Intrinsically disordered regions in Pex13 and Pex5 resemble those found in nuclear pore complex proteins. Peroxisomal protein import depends on both the number and pattern of aromatic residues in these intrinsically disordered regions, consistent with their roles as 'stickers' in associative polymer models of LLPS(5,6) (Ravindran et al. 2023). Imaging fluorescence cross-correlation spectroscopy showed that cargo import correlates with transient focusing of GFP-Pex13 and GFP-Pex14 on the peroxisome membrane. Pex13 and Pex14 form foci in distinct time frames, suggesting that they may form channels at different saturating concentrations of Pex5-cargo. This suggests a model in which LLPS of Pex5-cargo with Pex13 and Pex14 results in transient protein transport channels (Ravindran et al. 2023).

The translocon is believed to consist of several subcomplexes. The membrane bound docking subcomplex includes several Pex proteins, Pex13p, 14p and 17p. Pex5p, the PTS1 receptor, is known to bind to the integral Pex13p and/or Pex17p and the peripheral Pex14p. Pex4p is a membrane protein that may facilitate cycling of Pex5p back to the cytosol. Pex7p, the PTS2 receptor, interacts with Pex14p which interacts with Pex13p. Thus, the core translocon includes Pex13p, and Pex14p recognizes the receptors, Pex5p and Pex7p with nanomolar affinity. PEX14 is a bona fide intrinsic membrane protein with a Nin -Cout topology, and that PEX13 adopts a Nout -Cin topology, thus exposing its carboxy-terminal Src homology 3 [SH3] domain to theorganelle matrix (Barros-Barbosa et al. 2018). Pex5p and Pex7p have been shown to traverse the membrane (Kerssen et al., 2006). Chaperone proteins (Hsp70; DnaJ; Hsp40) may play a role in the overall process, but their roles are not defined. Thirty two peroxins perform functions in peroxisome biogenesis that are conserved from yeast to man (Girzalsky et al., 2010).

Another subcomplex is called the importomer which in addition to the docking subcomplex contains Pex8p and three RING finger peroxins, Pex2p, Pex10p and Pex12p. This subcomplex also exists in the peroxisome membrane. The ATP-dependent dislocation of the PTS1 receptor from the peroxisomal membrane into the cytosol is mediated by the AAA peroxins Pex1p and Pex6p (Platta et al., 2005). The two AAA (ATPase associated with various cellular activities) peroxins, Pex1p and Pex6p, are the causal genes for CG (complementation group) 1 and CG4 PBDs respectively. Pex26p is the recruiter of Pex1p-Pex6p complexes to peroxisomes. AAA peroxins are involved in the export from peroxisomes of Pex5p, the PTS1 (peroxisome-targeting signal type 1) receptor.

Most peroxisomal membrane proteins do not have PTS1 or PTS2, and insertion requires several peroxins distinct from those required for import of soluble matrix proteins. The membrane proteins may be sorted directly to peroxisomes from the cytosol or may go via the endoplasmic reticulum. The direct sorting mechanism is probably mediated by chaperones, and the two step binding and insertion process is temperature-dependent but ATP-independent. ATP is required downstream of the protein translocation step to reset the Pex5p-mediated transport system (Oliveira et al., 2003). Targeting signals for the membrane proteins, called mPTSs, include a cluster of basic residues and may be in loops between two TMSs or elsewhere. It therefore seems that at least 4 pathways are used for the import of matrix and membrane proteins into peroxisomes. Neuspiel et al. (2008) have identified a link between mitochondria and proxisomes. Mitochondria-derived vesicles (MDVs), appear to fuse with a fraction of pre-existing peroxisomes in mammalian cells. This may play a role in the exchange of metabolites and/or macromolecules between these compartments (Schumann and Subramani, 2008).

Pex7p, the peroxisome-targeting signal type 2 (PTS2) receptor, transports PTS2 proteins to peroxisomes from the cytosol. Miyata et al., 2009 developed a cell-free Pex7p translocation system. In assays using post-nuclear supernatant fractions, each from wild-type CHO-K1 and pex7 ZPG207 cells, 35S-labeled Pex7p was imported into peroxisomes. 35S-Pex7p import was also evident using rat liver peroxisomes. 35S-Pex7p was not imported into peroxisomal remnants from a pex5 ZPG231 defective in PTS2 import and pex2 Z65. When the import of 35S-Pex5pL was inhibited with an excess amount of recombinant Pex5pS, 35S-Pex7p import was concomitantly abrogated, suggesting that Pex5pL is a transporter for Pex7p. 35S-Pex7p as well as 35S-Pex5p is imported in an ATP-independent manner, whilst the import of PTS1 and PTS2 cargo-proteins is ATP-dependent. ATP-independent import of Pex7p implied that Pex5p export, requiring ATP hydrolysis, is not limiting for cargo recruitment to peroxisomes. PTS1 protein import is indeed insensitive to N-ethylmaleimide, whereas Pex5p export is N-ethylmaleimide-sensitive. Taken together, the cargo-protein translocation through peroxisomal membrane more likely involves an ATP-requiring step in addition to the Pex5p export. Upon concurrent import into peroxisomes, 35S-Pex5pL and 35S-Pex7p can be detected at mutually distinct ratios in the immunoprecipitates each of the import machinery peroxins, Pex14p, Pex13p, and Pex2p, suggesting that Pex7p as well as Pex5p were translocated from the initial docking complex to the RING complex on peroxisomes (Miyata et al., 2009).

Peroxin 13 (PEX13) is one of the components of a peroxisomal membrane complex involved in import of proteins into the matrix of the organelles. Trypanosomatids (Trypanosoma, Leishmania), protozoan parasites having peroxisome-like organelles designated glycosomes, possess an unusual PEX13 which shares very low sequence identity with others and lacks some typical PEX13 characteristics. It has multiple YGx motifs present in a glycine-rich N-terminal region of low sequence complexity. Like other PEX13s, it contains predicted transmembrane segments and a SH3 domain in its C-terminal half. PEX13 in T. brucei is in the glycosomal membrane. The C-terminal half of the protein was shown to interact with the third of three pentapeptide repeats of the previously characterized PEX5, the receptor of glycosomal proteins with a type 1 peroxisome-targeting signal, and with PEX14, another component of the same peroxisomal protein import complex in the membrane. PEX13 is essential for the parasite; depletion by RNA interference results in mislocalization of glycosomal proteins and death of the parasites.

Tail-anchored (TA) proteins are embedded into their corresponding membrane via a single transmembrane segment at their C-terminus whereas the majority of the protein is facing the cytosol. Using budding yeast as a model system, Cichocki et al. 2018 identified the cytosolic Hsp70 chaperone Ssa1 and the peroxisome import factor Pex19 as import mediators for a subset of mitochondrial TA proteins. Deletion of PEX19 results in: (i) a growth defect under respiratory conditions; (ii) alteration in mitochondrial morphology; (iii) reduced steady-state levels of the mitochondrial TA proteins Fis1 and Gem1; and (iv) hampered in organello import of the TA proteins Fis1 and Gem1 to which Pex19 can bind directly (Cichocki et al. 2018).

The peroxisomal protein import machinery differs fundamentally from most known translocons (endoplasmic reticulum, mitochondria, chloroplasts, bacteria) as it allows membrane passage of folded, oligomerized proteins similar to the Tat systems. A proteinaceous peroxisomal importomer enables docking of the cytosolic cargo-loaded receptors, cargo translocation and receptor recycling. Remarkably, the cycling import receptor Pex5p changes its topology from a soluble cytosolic form to an integral membrane-bound form. According to the transient pore hypothesis, the membrane-bound receptor forms the core component of the peroxisomal import pore. Meinecke et al. (2010) demonstrated that the membrane-associated import receptor Pex5p together with its docking partner Pex14p forms a gated ion-conducting channel which can be opened to a diameter of about 9 nm by the cytosolic receptor-cargo complex. The pore shows striking dynamics, as expected for an import machinery translocating proteins of variable sizes.

Cargo recognition and binding takes place in the cytosol, where two receptor proteins, Pex5 and Pex7, recognise and bind their cargo proteins, which either possess a C-terminal peroxisomal targeting signal 1 (PTS1) for transport via the Pex5 receptor or a peroxisomal targeting signal 2 (PTS2) that is located in the N-terminal part and is recognized by Pex7.

According to the transient pore model, and in the case of PTS1-harbouring proteins, the Pex5 cargo-loaded import receptors become part of the translocation apparatus. Pex5 proteins interact with the docking/translocation membrane protein complex, which consists of the receptor docking proteins Pex13 and Pex14 and the RING-finger ubiquitin ligases Pex2, Pex10 and Pex12. Recently, it has been revealed that Pex5 proteins form a gated ion-conducting channel together with the docking partner Pex14. Pex5 possesses several tetratrico peptide repeats (TPR) for substrate interaction, comparable to the central receptor protein Hrd3p of the ERAD-L system. Hrd3p proteins are permanently integrated in the ER membrane, but Pex5 proteins change their topology from soluble to integral to become part of the translocation apparatus in the peroxisomal membrane. Cargo release in the peroxisomal matrix may be initiated by intra-peroxisomal factors.

Before returning to the cytosol, Pex5 must be labelled to initiate its release from the peroxisomal membrane. This proceeds mechanistically similar to substrate extraction in the ERAD system (3.A.16). Thus, membrane integrated Pex5 proteins are ubiquitinated on their cytosolic parts. Ubiquitination is mediated by the ubiquitin conjugating enzymes (Pex4 and Ubc4), as well as three different ubiquitin ligases (Pex2, Pex10 and Pex12, Fig. 1A in Bolte et al.(2011). Comparable to the ERAD-L specific ubiquitin-ligase Hrd1p, Pex-specific ligases contain a catalytic RING-finger domain on the cytosolic side. For extraction from the peroxisomal membrane, the proteins are bound by hexameric AAA-ATPases and mobilised during ATP-hydrolysis, mediated by the ATPases, Pex1 and Pex6, which are anchored to the peroxisomal membrane by Pex15 in yeast or Pex26 in mammals.

Peroxysomal biogenesis is surprisingly complex and involves specialized proteins, termed peroxins, which mediate targeting and insertion of peroxisomal membrane proteins (PMPs) into the peroxisomal bilayer, and the import of soluble proteins into the protein-dense matrix of the organelle. The long-standing paradigm that all peroxisomal proteins are imported directly into preexisting peroxisomes has been challenged by the detection of PMPs inside the endoplasmic reticulum (ER) (Mayerhofer 2016). New models suggest that the ER originates peroxisomal biogenesis by mediating PMP trafficking to the peroxisomes via budding vesicles. However, the relative contribution of this ER-derived pathway is not known.

Peroxisomal biogenesis factor PEX26 is a membrane anchor for the multi-subunit PEX1-PEX6 protein complex that controls ubiquitination and dislocation of PEX5 cargo receptors for peroxisomal matrix protein import. PEX26 associates with the peroxisomal translocation pore via PEX14 and a splice variant (PEX26Deltaex5) of unknown function has been reported. Guder et al. 2018 demonstrated PEX26 homooligomerization mediated by two heptad repeat domains adjacent to the transmembrane domain. They showed that isoform-specific domain organization determines PEX26 oligomerization and impacts peroxisomal beta-oxidation and proliferation. PEX26 and PEX26Deltaex5 displayed different patterns of interaction with PEX2-PEX10 or PEX13-PEX14 complexes, which relate to distinct pre-peroxisomes in the de novo synthesis pathway. These results support an alternative PEX14-dependent mechanism of peroxisomal membrane association for the splice variant, which lacks a transmembrane domain (Guder et al. 2018).

ER domains in S. cerevisiae containing the reticulon homology domain (RHD) protein Pex30 are regions where preperoxisomal vesicles (PPVs) form (Joshi et al. 2018). Pex30 domains are also sites where most nascent lipid droplets (LDs) form. Mature LDs usually remain associated with Pex30 subdomains, and the same Pex30 subdomain simultaneously associate with a LD and a PPV or peroxisome. In higher eukaryotes, multiple C2 domain containing transmembrane protein (MCTP2) is similar to Pex30: it contains an RHD and resides in ER domains where most nascent LD biogenesis occurs, often associate with peroxisomes. Thus, most LDs and PPVs form and remain associated with conserved ER subdomains. There may be a link between LD and peroxisome biogenesis (Joshi et al. 2018).

The ER is shaped by a class of membrane proteins containing reticulon homology domains (RHDs), the conserved hydrophobic domain encompassing two short hairpin transmembrane domains. RHD resides in the outer leaflet of the ER membrane, generating high-curvature ER membrane (Yamamoto and Sakisaka 2018). Most of the membrane proteins destined to enter the secretory pathway are cotranslationally targeted and inserted into the ER. Yamamoto and Sakisaka 2018 showed that RHD-containingproteins can be posttranslationally targeted to the ER membrane. PEX19, a cytosolic peroxin, selectively recognizes the nascent RHD-containing proteins and mediates their posttranslational targeting in cooperation with PEX3, a membrane peroxin. Thus, these peroxisome biogenesis factors provide an alternative posttranslational route for membrane insertion of the RHD-containing proteins, implying that ER membrane shaping and peroxisome biogenesis may be coordinated by the posttranslational membrane insertion.

The reactions catalyzed by PPI systems are:

protein (cytoplasm) → protein (peroxisomal matrix),

protein (cytoplasm) → protein (peroxisomal membrane)